# RTN4RL2
Organism: Homo sapiens
Protein name: Reticulon-4 receptor-like 2

Ligands in cell-cell communication lists:
1. ADGRB1 (Adhesion G protein-coupled receptor B1): listed by ConnectomeDB2025, LIANA consensus, connectomeDB2020; plasma membrane ligand; PMID 30477585
2. LGALS3 (Galectin-3): listed by NicheNet v1; predicted
3. MAG (Myelin-associated glycoprotein): listed by ConnectomeDB2025; PMID 15673660